A compound

Properties
  Formula: C34H44O9
  Exact mass: 596.2985
  Mol weight: 596.71

Classification
  Phytochemical compounds > Terpenoids > Triterpenoids (C30) > Limonoids

Name of this compound: Salannin
KEGG compound C08780

Cross-references
  CAS: 992-20-1
  PubChem: 10973
  KNApSAcK: C00003728
  NIKKAJI: J16.356B
